Caption: Schematic representation of the cellular mechanisms underlying glomus cell activation. Activation of κ-opioid receptors leads to increases in intracellular Ca12+ concentration, increasing neurotransmitter release. However, it is not yet possible to determine whether the increase in intracellular Ca2+ originates from influx through Ca2+ channels or from release from the endoplasmic reticulum (ER). The released neurotransmitters activate sensory fibers that innervate glomus cells, generating action potentials that propagate to the brainstem. Note that many aspects represented in the figure remain unanswered, such as: (i) do sensory fibers express receptors for opioids?; (ii) in addition to activating glomus cells, can opioids activate glial cells of the CBs?; and (iii) which intracellular pathway(s) are recruited after activation of the k opioid receptor that leads to the opening of Ca2+ channels and/or the release of intracellular Ca2+ stores? Created with BioRender.com
Paper: The Role of Carotid Bodies in Opioid-induced Respiratory Depression. Pedro F. Spiller, et al. Am J Physiol Lung Cell Mol Physiol. 2026 Feb 01;330(2). PMC12832044, F0
Pathway figure: Activation of CBs glomus cells by opioids
